iotrolan
Rattus norvegicus, Comparative Toxicogenomics Database, MeSH C033300

Effects on cell and tissue processes:
- Bosentan inhibits the reaction [iotrolan results in decreased glomerular filtration], in Kidney (PMID 7644626)
- iotrolan results in decreased glomerular filtration, in Kidney (PMID 7644626)
